MNXR147588: acyl-CoA:1,2-diacyl-sn-glycerol O-acyltransferase

Reaction: CoA + Triacylglycerol = Acyl-CoA + 1,2-Diacyl-sn-glycerol
Not balanced or not checked.
EC numbers: 2.3.1.20 (diacylglycerol O-acyltransferase)

The same reaction in each source database:
- KEGG R02251 (acyl-CoA:1,2-diacyl-sn-glycerol O-acyltransferase): Triacylglycerol + CoA <=> 1,2-Diacyl-sn-glycerol + Acyl-CoA
